Candidate Homo sapiens genes, from OCR of the figure and alias matching: IRS4, IRS2, IGF1R, PIK3R6, PIK3R5, PIK3R3, PIK3R4, IGF1, PIK3CG, PIK3CA, IRS1, PIK3CD, PIK3CB

Caption: A simplified insulin/IGF-1 signaling pathway in cardiac cells and the effects associated with reduced phosphatidylinositol-4,5-bisphosphate 3-kinase (PI3K) signaling on markers of cardiac aging. IR: insulin receptor; IGF-1R: IGF-1 receptor; IRS: insulin receptor substrate.
Paper: Cardiac Aging and Insulin Resistance: Could Insulin/Insulin-Like Growth Factor (IGF) Signaling be used as a Therapeutic Target?. Sihem Boudina. Curr Pharm Des. ;19(32):5684-5694. PMC3883087, F2
Pathway figure: Cardiac Aging and Insulin Resistance: Could Insulin/Insulin-Like Growth Factor (IGF) Signaling be used as a Therapeutic Target?
